Participants:
- 2-oxo-dADP [2-oxo-dADP(3−)]: CHEBI:71363; formula C10H12N5O10P2, charge -3; SMILES Nc1nc(=O)[nH]c2c1ncn2[C@H]1C[C@H](O)[C@@H](COP(=O)([O-])OP(=O)([O-])[O-])O1
- H2O [water]: CHEBI:15377; formula H2O, charge 0; SMILES O
- 2-oxo-dAMP [2-hydroxy-dAMP(2−)]: CHEBI:63212; formula C10H12N5O7P, charge -2; SMILES Nc1nc(=O)[nH]c2c1ncn2[C@H]1C[C@H](O)[C@@H](COP(=O)([O-])[O-])O1
- phosphate [hydrogenphosphate]: CHEBI:43474; formula HO4P, charge -2; SMILES O=P([O-])([O-])O
- H(+) [hydron]: CHEBI:15378; formula H, charge 1; SMILES [H+]
Reaction SMILES (left to right): NC1=NC(=O)NC2=C1N=CN2[C@H]1C[C@H](O)[C@@H](COP(=O)([O-])OP(=O)([O-])[O-])O1.[H]O[H]>>NC1=NC(=O)NC2=C1N=CN2[C@H]1C[C@H](O)[C@@H](COP(=O)([O-])[O-])O1.O=P([O-])([O-])O.[H+]
Status: approved, chemically balanced.

Enzymes curated in Swiss-Prot (8 proteins, 5 organisms):
- Homo sapiens (Human): NUDT18, 8-oxo-dGDP phosphatase NUDT18 (Q6ZVK8; physiological direction left-to-right; experimental; PMID:22556419); NUDT5, ADP-sugar pyrophosphatase (Q9UKK9; physiological direction left-to-right; experimental; PMID:19699693)
- Danio rerio (Zebrafish) (Brachydanio rerio): nudt18, 8-oxo-dGDP phosphatase NUDT18 (Q568Q0; physiological direction left-to-right; by similarity)
- Mus musculus (Mouse): Nudt18, 8-oxo-dGDP phosphatase NUDT18 (Q3U2V3; physiological direction left-to-right; by similarity); Nudt5, ADP-sugar pyrophosphatase (Q9JKX6; physiological direction left-to-right; by similarity)
- Pongo abelii (Sumatran orangutan) (Pongo pygmaeus abelii): NUDT5, ADP-sugar pyrophosphatase (Q5RCY2; physiological direction left-to-right; by similarity)
- Rattus norvegicus (Rat): Nudt18, 8-oxo-dGDP phosphatase NUDT18 (Q641Y7; physiological direction left-to-right; by similarity); Nudt5, ADP-sugar pyrophosphatase (Q6AY63; physiological direction left-to-right; by similarity)

Literature: PMID:22556419

These participants make up RHEA:35223: 2-oxo-dADP + H2O = 2-oxo-dAMP + phosphate + H(+)
